SNARE complex (Cplx1, Snap25, Stx2, Vamp2)
Organism: Rattus norvegicus
Source: CORUM 5.0

Subunits:
1. Cplx1
2. Snap25
3. Stx2
4. Vamp2